Glycerol degradation via glycerol kinase pathway in Rattus norvegicus (Rat)

Class: Polyol metabolism

Sub-pathway: sn-glycerol 3-phosphate from glycerol
Step 1 of 1: Glycerol kinase, gene Gk, UniProt Q63060, EC 2.7.1.30
  glycerol + ATP => sn-glycerol 3-phosphate + ADP + H(+) [RHEA:21644]
  Location: Mitochondrion outer membrane; Single-pass membrane protein. Nucleus. Cytoplasm, cytosol. [Isoform 1]: Mitochondrion outer membrane; Single-pass membrane protein. Nucleus. [Isoform 2]: Cytoplasm, cytosol
  Evidence for the pathway: by similarity

Sub-pathway: glycerone phosphate from sn-glycerol 3-phosphate (anaerobic route)
Step 1 of 1: Glycerol-3-phosphate dehydrogenase, mitochondrial, gene Gpd2, UniProt P35571, EC 1.1.5.3
  a quinone + sn-glycerol 3-phosphate => dihydroxyacetone phosphate + a quinol [RHEA:18977]
  Cofactors: FAD
  Regulation: Calcium-binding enhance the activity of the enzyme.
  Location: Mitochondrion
  Function: Calcium-responsive mitochondrial glycerol-3-phosphate dehydrogenase which seems to be a key component of the pancreatic beta-cell glucose-sensing device.
